Curated chemical-gene interactions, Comparative Toxicogenomics Database
Organism: Cavia porcellus

Interactions in context:
- the compound inhibits the reaction [ginsenoside Re results in increased phosphorylation of AKT1 protein] (PMID 16985185)

Effects on cell and tissue processes:
- the compound inhibits the reaction [ginsenoside Re results in increased positive regulation of delayed rectifier potassium channel activity], in Heart Ventricles, Myocytes, Cardiac (PMID 16985185)

Compound: nilutamide (MeSH C021277)
